lobeglitazone
Mus musculus, Comparative Toxicogenomics Database, MeSH C546215

Effects on cell and tissue processes:
- lobeglitazone results in increased cell population proliferation, in Adipocytes (PMID 24026970)
